S100G
Organism: Homo sapiens
Identifier: P29377
Protein name: Protein S100-G

Regulation collected from pathway and interaction resources:
- VDR (Vitamin D3 receptor) induces transcription of S100G [ExTRI, GEREDB, KEGG; PMID 10417310, 11687634, 11913978, 12520535, 15866228]
- CDX2 (Homeobox protein CDX-2) induces transcription of S100G [ExTRI, NTNU.Curated; PMID 15217781, 8665895]
- HNF1A (Hepatocyte nuclear factor 1-alpha) induces transcription of S100G [ExTRI, GEREDB, NTNU.Curated; PMID 15217781, 18032476]
- AR (Androgen receptor) regulates transcription of S100G [HTRIdb; PMID 20610535]

Intercellular roles and location: ecm, intracellular, ligand, secreted